MNXR156771: Exchange of GlnLysTrp

Reaction: Gln-Lys-Trp (MNXM744709) [side 1] = Gln-Lys-Trp (MNXM744709) [side 2]
Mass and charge balanced. Transport between compartments.
Compounds:
- Gln-Lys-Trp (MNXM744709; chebi:162330), C22H32N6O5, charge 0, SMILES NCCCC[C@H](NC(=O)[C@@H](N)CCC(N)=O)C(=O)N[C@@H](CC1=CNC2=C1C=CC=C2)C(=O)O

The same reaction in each source database:
- BiGG EX_glnlystrp_e (Exchange of GlnLysTrp): Glutaminyl-Lysyl-Tryptophan [model boundary] = Glutaminyl-Lysyl-Tryptophan [extracellular]
